Startle response enabled by ankk1 Drer
GO-CAM causal activity model. Organism: Danio rerio.

Activities:
1. activity of ankk1 [mutant phenotype: PMID 35210987]
   is causally upstream of or within startle response [mutant phenotype: PMID 35210987]
2. activity of ankk1 [mutant phenotype: PMID 35210987]
   is causally upstream of or within habituation [mutant phenotype: PMID 35210987]
Other statements:
- ankk1
- habituation
- molecular_function
- startle response

Gene products: ankk1